Reaction: NAD+ <-> NAD+ (SABIO-RK)

Saccharomyces cerevisiae: enzyme, YIA6 (P40556). Source: Identification of the mitochondrial NAD+ transporter in Saccharomyces cerevisiae (PMID 16291748).
  - NAD+ => NAD+
  - NAD+ => NAD+; inhibited by AMP
  - NAD+ => NAD+; inhibited by GMP
  - NAD+ => NAD+; inhibited by Thiamine monophosphate
  - NAD+ => NAD+; inhibited by UMP
  - NAD+ => NAD+; inhibited by ADP
  - NAD+ => NAD+; inhibited by GDP
  - NAD+ => NAD+; inhibited by dAMP
  - NAD+ => NAD+; inhibited by dGMP
  - NAD+ => NAD+; inhibited by dADP
  - NAD+ => NAD+; inhibited by Deamino-NAD+
Solanum tuberosum: enzyme. Source: Slow passive diffusion of NAD+ between intact isolated plant mitochondria and suspending medium (PMID 6661207).
  - NAD+ => NAD+; tissue tuber; rate law Michaelis-Menten; pH 7.2, 25 °C; Km(NAD+) 0.0003 ± 4e-05 M, concentration(NAD+) 0.0002 M, Vmax 6.667e-08 ± 1.667e-08 mol s^-1 g^-1
  - NAD+ => NAD+; tissue tuber; inhibited by N-4-Azido-2-nitrophenyl-4-aminobutyryl-NAD+; rate law Competitive inhibition; pH 7.2, 25 °C; concentration(N-4-Azido-2-nitrophenyl-4-aminobutyryl-NAD+) 1e-06 to 1e-05 M, Ki(N-4-Azido-2-nitrophenyl-4-aminobutyryl-NAD+) 2e-06 ± 1e-06 M, concentration(NAD+) 0.0002 M